Pathway figure: The ZP-signaling pathway in mouse sperm
Paper: Molecular Mechanism Underlying the Action of Zona-pellucida Glycoproteins on Mouse Sperm. Melanie Balbach, et al. Front Cell Dev Biol. 2020;8:572735. PMC7487327, F6

Caption: Model of the ZP-signaling pathway in mouse sperm. ZP glycoproteins bind to a yet unknown receptor (recognition), which initiates a signaling cascade. This cascade requires a hyperpolarized membrane potential (Vm), set by the Slo3/Lrrc52-channel complex, and cAMP synthesis by sAC (priming). Thereby, a pHiresponse, resting on Na+/H+ exchange by NHA1, and probably NHA2, is enabled that promotes Ca2+ influx through CatSper (signaling). Shaded objects indicate that the signaling mechanism and function of the molecules has not been established yet.
